Organism: Trichormus variabilis (strain ATCC 29413 / PCC 7937) (Anabaena variabilis)

Member: Phosphate acyltransferase, gene plsX (Ava_2728), UniProt Q3M9J5, EC 2.3.1.274
  a fatty acyl-[ACP] + phosphate = an acyl phosphate + holo-[ACP] [RHEA:42292]
  Location: Cytoplasm
  Function: Catalyzes the reversible formation of acyl-phosphate (acyl-PO(4)) from acyl-[acyl-carrier-protein] (acyl-ACP). This enzyme utilizes acyl-ACP as fatty acyl donor, but not acyl-CoA.
  Evidence for the pathway: by sequence model
Member: Glycerol-3-phosphate acyltransferase, gene plsY (Ava_2907), UniProt Q3M918, EC 2.3.1.275
  an acyl phosphate + sn-glycerol 3-phosphate = a 1-acyl-sn-glycero-3-phosphate + phosphate [RHEA:34075]
  Location: Cell inner membrane; Multi-pass membrane protein
  Evidence for the pathway: by sequence model

Pathway: phospholipid metabolism (lipid metabolism) in Trichormus variabilis (strain ATCC 29413 / PCC 7937) (Anabaena variabilis).
